HS3ST5 (Homo sapiens): relations recorded in Recon X
Pathway Commons derived these pairs by rule from the database's reactions. Any PMIDs belong to those reactions, and may not test the pair.

HS3ST5 catalyses a step that follows the step catalysed by HS3ST1 [PMID 9346953, 9988767, 9988768, 12138164, 12512855, 12740361]; HS3ST4 [PMID 9346953, 9988767, 9988768, 12138164, 12512855, 12740361]; HS6ST1 [PMID 9346953, 9535912, 9988767, 12138164, 12492399, 12512855 and 2 more]; HS6ST2 [PMID 9346953, 9535912, 9988767, 12138164, 12492399, 12512855 and 2 more]; HS6ST3 [PMID 9346953, 9535912, 9988767, 12138164, 12492399, 12512855 and 2 more]; SLC35B2 [PMID 8619989, 9346953, 9988767, 9988768, 12138164, 12512855 and 3 more].
HS3ST5 catalyses a step that precedes the step catalysed by HS3ST2 [PMID 9346953, 9988767, 9988768, 12138164, 12512855, 12740361]; HS3ST3A1 [PMID 9346953, 9988767, 9988768, 10608887, 12138164, 12512855 and 2 more]; HS3ST3B1 [PMID 9346953, 9988767, 9988768, 10608887, 12138164, 12512855 and 2 more]; HS3ST4 [PMID 9346953, 9988767, 9988768, 10608887, 12138164, 12512855 and 2 more].
HS3ST5 controls consumption of 3'-phosphonato-5'-adenylyl sulfate(4-) [PMID 9346953, 9988767, 9988768, 12138164, 12512855, 12740361].
HS3ST5 controls production of adenosine 3',5'-bismonophosphate(4-) [PMID 9346953, 9988767, 9988768, 12138164, 12512855, 12740361].